Autoimmune Lymphoproliferative Syndrome, Type IA
Organism: Homo sapiens
Source: DisGeNet, disease

Members (2):
FAS, FASLG